EC 3.4.24.64: mitochondrial processing peptidase (BRENDA) (part 1 of 4)
Reaction: Release of N-terminal targetting peptides from precursor proteins imported into the mitochondrion, typically with Arg in position P2
Class: mitochondrial processing peptidase

Protein:
- Neurospora crassa, Saccharomyces cerevisiae, Rattus norvegicus, Solanum tuberosum, Saccharomyces cerevisiae D-273-10B, Bos taurus, Spinacia oleracea, Triticum aestivum, Neurospora sp., Brugia malayi, Caenorhabditis elegans, Saccharomyces cerevisiae MY111-2, Homo sapiens, no activity in Encephalitozoon cuniculi, Dictyostelium discoideum, Giardia intestinalis, Trichomonas vaginalis, Trypanosoma brucei, Arabidopsis thaliana [Rawlings 1991, Kalousek 1993, Böhni 1983a, McAda 1983, Böhni 1983b, Miura 1986, Kumamoto 1986, Yang 1988, Kleiber 1990, Schneider 1990, Eriksson 1992, Saavedra-Alanis 1994, Arretz 1994, Bassham 1994, Brunner 1995, Braun 1995, Waltner 1995, Braun 1997, Janata 2004, Nomura 2006, Rudhe 2004, Murcha 2004, Nishino 2007, Mukhopadhyay 2007, Yoon 2007]
- further papers [Burri 2006, Nagayama 2008, Smid 2008, Mossmann 2012, Teixeira 2013, Greene 2012, Mach 2013, Desy 2012, Kwasniak 2012, Woellhaf 2016]
- MAS1 protein of Saccharomyces cerevisiae is immunologically related to Neurospora crassa MPP [Witte 1988]
- a fungal intracellular microsporidian parasite; Antonospora locustae [Burri 2006]
- bovine; Bos taurus [Song 1998]
- bovine, beef; Bos taurus [Deng 1998]
- ecotype Columbia-0; Arabidopsis thaliana [Endow 2013]
- homology between rat, yeast and Neurospora enzymes [Kleiber 1990, Schneider 1990]
- male Sprague-Dawley; Rattus norvegicus [Kumamoto 1986, Isaya 1991]
- mutant strains GL-1 (heme-deficient) or D273-10B-1 (rho-); Saccharomyces cerevisiae [Böhni 1983b]
- overproducing strain VGA; Saccharomyces cerevisiae [Yang 1991]
- overproducing strain VGA; overproducing strains G10 (MAS1); Saccharomyces cerevisiae [Geli 1993]
- overproducing strains G12 (MAS2), derived from JK9-3D; overproducing strains G10 (MAS1); Saccharomyces cerevisiae [Geli 1990]
- potato; Solanum tuberosum [Braun 1997]
- potato, var. Bintje; Solanum tuberosum [Emmermann 1993a]
- rat; Rattus norvegicus [Kitada 2001, Braun 1997, Kitada 1998, Kitada 2003]
- recombinantly expressed in Escherichia coli; Saccharomyces cerevisiae [Oshima 2005]
- several strains, overview; Saccharomyces cerevisiae [Naamati 2009]
- spinach; Spinacia oleracea [Eriksson 1992, Sj๖ling 1994]
- the enzymes from Spinacia oleracea or Solanum tuberosum are immunologically not related to MPP but to processing enhancing protein (i.e. PEP) from fungi and mammals [Eriksson 1992, Emmermann 1993b]
- var. Marfona; Solanum tuberosum [Emmermann 1993b]
- wheat; Triticum aestivum [Braun 1997]
- wild-type and mas1-mutants; Saccharomyces cerevisiae [Witte 1988]
- wild-type strain 74A; Neurospora crassa [Hawlitschek 1988]
- wild-type strain AH216 and mas2-mutants; Saccharomyces cerevisiae [Jensen 1988]
- wild-type strain S288c and derivatives; Saccharomyces cerevisiae [Osman 2007]
- yeast; Saccharomyces cerevisiae [Gakh 2001, Braun 1997, Shimokata 1998, Kojima 1998, Kitada 1998, Kojima 2001, Kitada 2003, Taylor 2001]
- MAS1 (P10507), MAS2 (P11914) (P10507: mitochondrial-processing peptidase subunit beta (MAS1), P11914: mitochondrial-processing peptidase subunit alpha (MAS2)); Saccharomyces cerevisiae, Saccharomyces cerevisiae ATCC 204508 [Burkhart 2015]
- mppA1 (Q86A84) (gene mppA encoding alpha-MPP); Dictyostelium discoideum [Nagayama 2010]
- PMPCA (Q10713) (Q10713: mitochondrial-processing peptidase subunit alpha); Homo sapiens [Joshi 2016]
- PMPCA (Q10713), PMPCB (O75439) (Q10713: mitochondrial-processing peptidase subunit alpha, O75439: mitochondrial-processing peptidase subunit beta); Homo sapiens [Jobling 2015, Marcondes 2015]
- TTHA1264 (Q5SIV0); Thermus thermophilus, Thermus thermophilus HB8 / ATCC 27634 / DSM 579 [Ohtsuka 2009]

Reaction and mechanism:
- Release of N-terminal targetting peptides from precursor proteins imported into the mitochondrion, typically with Arg in position P2 (cleaves amino-terminal matrix-targeting sequences from imported mitochondrial precursor proteins); Saccharomyces cerevisiae [Yang 1988]
- Release of N-terminal targetting peptides from precursor proteins imported into the mitochondrion, typically with Arg in position P2 (limited proteolysis: cleaves precursors of mitochondrial proteins to their mature form, not further); Saccharomyces cerevisiae [Böhni 1983b]
- Release of N-terminal targetting peptides from precursor proteins imported into the mitochondrion, typically with Arg in position P2 (mechanism); Saccharomyces cerevisiae, Solanum tuberosum [Yang 1991, Emmermann 1993b]
- Release of N-terminal targetting peptides from precursor proteins imported into the mitochondrion, typically with Arg in position P2 (structure-function relationship); Neurospora crassa, Solanum tuberosum [Schneider 1990, Emmermann 1993b]
- Release of N-terminal targetting peptides from precursor proteins imported into the mitochondrion, typically with Arg in position P2 (the amino acid residues on the C-terminal side of the cleavage site in the preprotein are orientated tail out from the large cavity of MPP and interact with the glycine-rich loop of the alpha-MPP subunit. Thus, MPP orientates preproteins at the specific cleft between the catalytic domain and the flexible glycine-rich loop, which seems to pinch the extended polypeptide, catalytic mechanism, overview); Saccharomyces cerevisiae [Nishino 2007]

Natural substrates and products:
- isoform Plsp1 forms a stable complex with PGRL1 in Arabidopsis thylakoids; Arabidopsis thaliana [Endow 2013]
- mitochondrial processing peptidase is essential for viability of Caenorhabditis elegans; Caenorhabditis elegans [Nomura 2006]
- mitosomal substrates of the enzyme are processed to mature proteins in Antonospora locustae with a simplified processing complex, overview; Antonospora locustae [Burri 2006]
- plays an essential role in mitochondrial protein import; Rattus norvegicus, Saccharomyces cerevisiae, Triticum aestivum, Solanum tuberosum, Neurospora sp. [Braun 1997]
- polypeptides destined to be imported from cytosol into mitochondrial matrix or inner mitochondrial membrane, critical step in the import of nuclear encoded precursor proteins into mitochondria; Rattus norvegicus [Kleiber 1990]
- removes amino-terminal matrix-targeting sequences from imported mitochondrial precursor proteins during or after translocation across mitochondrial membranes; Saccharomyces cerevisiae, Saccharomyces cerevisiae D-273-10B, Rattus norvegicus [Yang 1988, Kleiber 1990, Geli 1990, Isaya 1991, Yang 1991]
- the enzyme genetically interacts with prohibitins in the inner mitochondrial membrane and links the function of prohibitins to the F1FO-ATP synthase complex; Saccharomyces cerevisiae [Osman 2007]
- the enzyme specifically cleaves off presequences from mitochondrial precursor proteins; Homo sapiens [Teixeira 2013]
- the enzyme specifically recognizes mitochondrial preproteins and removes their basic N-terminal signal prepeptides; Saccharomyces cerevisiae [Nishino 2007]
- the mitochondrial processing peptidase removes leader peptides of preproteins after import into the mitochondrial matrix space to increase protein stability, enzyme inhibition leads to degradation of the unprocessed preproteins in the mitochondrial matrix space, overview; Homo sapiens, Saccharomyces cerevisiae [Mukhopadhyay 2007]
- COX IV precursor + H2O -> processed COX IV + mitochondrial targeting sequence of COX IV; Dictyostelium discoideum [Nagayama 2010]
- epidermal growth factor receptor preprotein + H2O -> mature epidermal growth factor receptor + prepeptide of epidermal growth factor receptor; Saccharomyces cerevisiae [Nishino 2007]
- mitochondrial carrier protein + H2O -> ? (the N-terminal extension of plant mitochondrial carrier proteins is removed by two-step processing. The first cleavage is by the mitochondrial processing peptidase); Solanum tuberosum [Murcha 2004]
- mitochondrial glycerol-3-phosphate dehydrogenase + H2O -> processed mitochondrial glycerol-3-phosphate dehydrogenase + prepeptide; Antonospora locustae [Burri 2006]
- mitochondrial matrix protein precursor + H2O -> mitochondrial matrix protein + precursor; Trypanosoma brucei [Desy 2012]
- Nfs1 + H2O -> processed Nfs1 (MPP cleaves the precursor between Phe33 and Tyr34, Nfs1 processing, overview); Saccharomyces cerevisiae [Naamati 2009]
- nuclear-encoded polyprotein precursor + H2O -> ? (the nuclear-encoded protein RPS14 (ribosomal protein S14) of rice mitochondria is synthesized in the cytosol as a polyprotein consisting of a large N-terminal domain comprising preSDHB (succinate dehydrogenase B precursor) and the C-terminal RPS14. After the preSDHBÂRPS14 polyprotein is transported into the mitochondrial matrix, the protein is processed into three peptides: the N-terminal prepeptide, the SDHB domain and the C-terminal mature RPS14. MPP (mitochondrial processing peptidase) plays an essential role in processing of the polyprotein. Purified yeast MPP cleaves both the N-terminal presequence and the connector region between SDHB and RPS14. The connector region is processed more rapidly than the presequence. The cleavage site between SDHB and RPS14 is located in an MPPprocessing motif. MPP interacts with multiple sites in the region, possibly in a similar manner to the interaction with the N-terminal presequence. In addition, MPP preferentially recognizes the unfolded structure of preSDHBÂRPS14. In mitochondria, MPP may recognize the stretched poly-protein during passage of the precursor through the translocational apparatus in the inner membrane, and cleaves the connecting region between the SDHB and RPS14 domains even before processing of the presequence); Saccharomyces cerevisiae [Oshima 2005]
- pea glutathione reductase + H2O -> ? (signal peptide is cleaved off by the mitochondrial processing peptidase. Removal of 30 N-terminal amino acid residues of the signal peptide (GRD130) greatly stimulates processing activity. Constructs with a deletion of an additional ten amino acid residues (GRD140) and deletion of 22 amino acid residues in the middle of the GR signal sequence (GRD3052) are not celeaved by MPP. Mutations within two amino acid residues on either side of the processing site have inhibitory effect on processing by MPP with a nearly complete inhibition for mutations at position K1. Mutation of positively charged residues in the C-terminal half of the GR targeting peptide inhibit processing by MPP); Solanum tuberosum [Rudhe 2004]
- phosphatase and tensin homologue-induced kinase 1 + H2O -> ?; Homo sapiens [Greene 2012]
- pre-F1FO-ATP synthase + H2O -> mature F1FO-ATP synthase + prepeptide (on one hand, Atp23 serves as a processing peptidase and mediates the maturation of the mitochondrially-encoded FO-subunit Atp6 after its insertion into the inner membrane, on the other hand, independent of its proteolytic activity, Atp23 promotes the association of mature Atp6 with Atp9 oligomers with chaperone activity, overview, the assembly step is thus under the control of two substrate-specific chaperones, Atp10 and Atp23, which act on opposite sides of the inner membrane, modelling of assembly, overview); Saccharomyces cerevisiae [Osman 2007]
- presequence-containing protein + H2O -> presequence + protein; Saccharomyces cerevisiae [Mossmann 2012]
- processing enhancing protein precursor + H2O -> processing enhancing protein + ?; Arabidopsis thaliana [Kwasniak 2012]

Substrates and products:
- MAS2 activity alone is very low, MAS1 restores activity; Saccharomyces cerevisiae [Geli 1990]
- MPP alone has a low processing activity, processing enhancing protein alone has none, upon recombining both, full processing activity is restored, both proteins cooperate in binding precursor substrates and proteolytic activity, the latter is associated with the MPP protein (MW 57000); Neurospora crassa [Hawlitschek 1988]
- No substrates are cytochrome P-450 catalyzing side chain cleavage of cholesterol and of cytochrome P450 catalyzing 11beta-hydroxylation of steroids; Rattus norvegicus [Kumamoto 1986]
- No substrates are denatured enzyme precursors; Saccharomyces cerevisiae, Saccharomyces cerevisiae D-273-10B, Rattus norvegicus [Böhni 1983b, Miura 1986]
- No substrates are mature mitochondrial proteins; Saccharomyces cerevisiae, Saccharomyces cerevisiae D-273-10B [Böhni 1983b]
- No substrates are mitochondrial matrix proteins lacking cleavable signal sequences, e.g. 3-oxoacyl-CoA thiolase, rhodanese; Rattus norvegicus [Waltner 1995]
- No substrates are precursors of carbamoyl phosphate synthetase I, in vitro synthesized 3-ketoacyl-CoA thiolase (EC 2.3.1.16), carnitine palmitoyl transferase (EC 2.3.1.23), carnitine acyltransferase (EC 2.3.1.7); Rattus norvegicus [Miura 1986]
- No substrates are several non-mitochondrial proteins; Saccharomyces cerevisiae, Saccharomyces cerevisiae D-273-10B [Böhni 1983a, Böhni 1983b]
- The mitochondrial processing peptidase from Neurospora crassa consists of two components: MPP and processing enhancing protein; Neurospora crassa [Hawlitschek 1988]
- alpha-MPP (formerly MAS2) alone has no catalytic activity; Saccharomyces cerevisiae [Geli 1993]
- binding of the iron-promoted binding of the iron-sulfur cluster assembly scaffold partner protein, ISU, overview; Homo sapiens [Yoon 2007]
- comparison of MPP and pea stromal processing peptidase specificity; Neurospora crassa [Bassham 1994]
- construction of a mutant MPP recognition sequence in substrate Nfs1 by replacing the two arginine codons at positions -2 and -3 prevents cleavage by MPP; Saccharomyces cerevisiae [Naamati 2009]
- does cleave 4 out of 4 hydrogenosomal presequences, 1 out of 3 mitosomal substrates and 2 out of 3 mitochondrial substrates; Trichomonas vaginalis [Smid 2008]
- does cleave 4 out of 4 mitosomal substrates, does not cleave 0 out of 4 hydrogenosomal presequences and 0 out of 3 mitochondrial presequences; Giardia intestinalis [Smid 2008]
- e.g. bovine serum albumin, mouse immunoglobulin G, yeast hexokinase or yeast tryptophan synthase, neither in native nor in heat or pH-denatured form; Saccharomyces cerevisiae, Saccharomyces cerevisiae D-273-10B [Böhni 1983b]
- highly specific enzyme; Saccharomyces cerevisiae, Saccharomyces cerevisiae D-273-10B [Böhni 1983a, Böhni 1983b]
- neither the individual subunits nor their combinations are catalytically active in in vitro processing; Solanum tuberosum [Emmermann 1993b]
- no activity with the mitochondrial glycerol-3-phosphate dehydrogenase from Encephalitozoon cuniculi; Antonospora locustae [Burri 2006]
- no stimulation by mitochondrial matrix fraction; Spinacia oleracea, Solanum tuberosum [Eriksson 1992]
- plant enzyme is integral part of bifunctional cytochrome c reductase complex; Solanum tuberosum [Emmermann 1993a, Emmermann 1993b]
- precursor substrates must be synthesized by translation in a mRNA-dependent in vitro translation system, e.g. nuclease-treated rabbit reticulocyte lysate; Saccharomyces cerevisiae, Rattus norvegicus [McAda 1983, Isaya 1991]
- processing activity is optimal at a 1:1 molar ratio of alpha- and beta-MPP; Neurospora crassa [Arretz 1994]
- quantitative ChaFRADIC (charge-based fractional diagonal chromatography) analysis identifies 66 novel substrate proteins, which allow refinement of the MPP cleavage site establishing R2 as a major determinant of mitochondrial processing protease recognition and processing. Proteins that do not posses a presequence are not substrates; Saccharomyces cerevisiae, Saccharomyces cerevisiae ATCC 204508 [Burkhart 2015]
- several chloroplast precursor proteins from wheat or Silene pratense; Neurospora crassa [Bassham 1994]
- substrate binding changes conformation of the alpha-subunit; Saccharomyces cerevisiae [Gakh 2001]
- substrate binds to MAS2, not MAS1 enzyme component (photocrosslinking experiment); Saccharomyces cerevisiae [Yang 1991]
- substrate recognition specificity; Spinacia oleracea, Rattus norvegicus [Sj๖ling 1994, Waltner 1995]
- the enzyme shows a preference for uncharged polar residues at positions P1 and P1 and nonpolar residues at the substrate P3, P2, P2' and P3' positions; Homo sapiens [Marcondes 2015]
- the enzyme specifically recognizes mitochondrial preproteins and removes their basic N-terminal signal prepeptides, overview; Saccharomyces cerevisiae [Nishino 2007]
- the large subunit alone has no cleavage activity; Saccharomyces cerevisiae, Saccharomyces cerevisiae D-273-10B [Yang 1988]
- thiolase with added R-3 MPP recognition site, rhodanese with RPG-linker (i.e. 3 amino acid linker of aldehyde dehydrogenase precursor), linker deleted aldehyde dehydrogenase; Rattus norvegicus [Waltner 1995]
- 3-Hydroxyacyl-CoA dehydrogenase precursor + H2O -> ? (EC 1.1.1.35); Rattus norvegicus [Miura 1986]
- Abz-FQTKVAAK(Dnp)-NH2 + H2O -> Abz-FQ + TKVAAK(Dnp)-NH2; Homo sapiens [Marcondes 2015]
- Abz-FRSGQPLQNKVQLQ-ED(Dnp) + H2O -> Abz-FRSGQPLQ + NKVQLQ-ED(Dnp); Homo sapiens [Marcondes 2015]
- Abz-FSSKTTVK(Dnp)-NH2 + H2O -> Abz-FS + SKTTVK(Dnp)-NH2; Homo sapiens [Marcondes 2015]
- Abz-IKQSSLLK(Dnp)-NH2 + H2O -> Abz-IKQ + SSLLK(Dnp)-NH2; Homo sapiens [Marcondes 2015]
- Abz-MTAALKTK(Dnp)-NH2 + H2O -> Abz-MT + AALK + TK(Dnp)-NH2 (cleavage sites: 2-aminobenzoyl-MT-/-AALK-/-TK-(N-(2,4-dinitrophenyl)-ethylenediamine)-NH2); Homo sapiens [Marcondes 2015]
- Abz-NLMKKSTK(Dnp)-NH2 + H2O -> Abz-NLM + KKSTK(Dnp)-NH2; Homo sapiens [Marcondes 2015]
- Abz-QPLANKVQ-ED(Dnp) + H2O -> Abz-QPLA + NKVQ-ED(Dnp); Homo sapiens [Marcondes 2015]
- Abz-QPLQAKVQ-ED(Dnp) + H2O -> Abz-QPLQ + AKVQ-ED(Dnp); Homo sapiens [Marcondes 2015]
- Abz-QPLQNKVQ-ED(Dnp) + H2O -> Abz-QPLQ + NKVQ-ED(Dnp); Homo sapiens [Marcondes 2015]
- Abz-TTKLKAAK(Dnp)-NH2 + H2O -> Abz-TTKL + L-Lys + L-Ala + AK(Dnp)-NH2 (cleavage sites: 2-aminobenzoyl-TTKL-/-K-/-A-/-AK-(N-(2,4-dinitrophenyl)-ethylenediamine)-NH2); Homo sapiens [Marcondes 2015]
- Abz-VAAQTKTK(Dnp)-NH2 + H2O -> Abz-VAA + QTKTK(Dnp)-NH2; Homo sapiens [Marcondes 2015]
- Abz-VISSRLEK(Dnp)-NH2 + H2O -> Abz-VIS + SRLEK(Dnp)-NH2; Homo sapiens [Marcondes 2015]
- Abz-VRNFRSGQPLQNKVQ-ED(Dnp) + H2O -> Abz-VRNFRSGQPLQ + NKVQ-ED(Dnp); Homo sapiens [Marcondes 2015]
- Abz-WTTGGKAK(Dnp)-NH2 + H2O -> Abz-WT + TGGKAK(Dnp)-NH2; Homo sapiens [Marcondes 2015]
- Acetoacetyl-CoA thiolase precursor + H2O -> ? (EC 2.3.1.9); Rattus norvegicus [Miura 1986]
- ADP/ATP translocator precursor protein + H2O -> ? (from potato, poor substrate); Solanum tuberosum [Emmermann 1993a]
- adrenodoxin precursor + H2O -> ? (processing); Saccharomyces cerevisiae [Shimokata 1998]
- Adrenodoxin precursor + H2O -> Adrenodoxin; Rattus norvegicus, Bos taurus [Kumamoto 1986]
- Aldehyde dehydrogenase precursor + H2O -> ?; Rattus norvegicus [Waltner 1995]
- ALQPARDYAAQASPSPKA + H2O -> ?; Bos taurus [Deng 1998]
- ALQPARDYAAQASPSPKAGATTGRIVAV + H2O -> ?; Bos taurus [Deng 1998]
- amino benzoyl-LARPVGAALRRSFSTY(NO2)AQNN + H2O -> ?; Rattus norvegicus, Saccharomyces cerevisiae [Kitada 1998]
- ARAARAARAFAASA + H2O -> ?; Bos taurus [Song 1998]
- ARAARAARAFASAA + H2O -> ?; Bos taurus [Song 1998]
- ARAARAARAFATSA + H2O -> ?; Bos taurus [Song 1998]
- ARAARAARAFSAAA + H2O -> ?; Bos taurus [Song 1998]
- ARAARAARAFSASA + H2O -> ?; Bos taurus [Song 1998]
- ARAARAARAFSCSA + H2O -> ?; Bos taurus [Song 1998]
- ARAARAARAFSNSA + H2O -> ?; Bos taurus [Song 1998]
- ARAARAARAFSSAA + H2O -> ?; Bos taurus [Song 1998]
- ARAARAARAFSSSA + H2O -> ?; Bos taurus [Song 1998]
- ARAARAARAFSTAA + H2O -> ?; Bos taurus [Song 1998]
- ARAARAARAFSTSA + H2O -> ?; Bos taurus [Song 1998]
- ARAARAARAFSVSA + H2O -> ?; Bos taurus [Song 1998]
- ARAARAARAFTSSA + H2O -> ?; Bos taurus [Song 1998]
- ARAARAARAYGSTA + H2O -> ?; Bos taurus [Song 1998]
- ARAARAARAYGTTA + H2O -> ?; Bos taurus [Song 1998]
- ARAARAARAYSSTA + H2O -> ?; Bos taurus [Song 1998]
- ARAARAARAYSTTA + H2O -> ?; Bos taurus [Song 1998]
- aspartate aminotransferase + H2O -> ? (processing); Saccharomyces cerevisiae [Shimokata 1998]
- ASVRYSHTDIKVPDFSDYRRPEVLD + H2O -> ?; Bos taurus [Deng 1998]
- ATP synthase subunit 2 precursor + H2O -> ATP synthase subunit 2; Neurospora crassa [Hawlitschek 1988]
- ATP synthase subunit 9 precursor + H2O -> ATP synthase subunit 9; Neurospora crassa [Hawlitschek 1988]
- AVALHSAVSASDLELHPPSY + H2O -> ?; Bos taurus [Deng 1998]
- AVALHSAVSASDLELHPPSYPWSHRGLLSS + H2O -> ?; Bos taurus [Deng 1998]
- C-DACMDH + H2O -> ?; Rattus norvegicus [Kitada 1998]
- Chimeric preproteins derived from precursor of cytochrome b2 fused to dehydrofolate reductase + H2O -> Pb2(1-31) + ib2delta19(167)-DHFR processed protein (e.g. pb2delta19(167)-DHFR, cleavage site: Arg30-Xaa31-+-Xaa32, the term -+- depicts the point of cleavage; product: no further cleavage); Neurospora crassa [Arretz 1994]
- Citrate synthase precursor + H2O -> Citrate synthase; Saccharomyces cerevisiae [Böhni 1983a, Böhni 1983b, Jensen 1988]
- composite precursor protein Atp25 + H2O -> ? (homologue protein of the bacterial ribosome-silencing factor (Rsf) is generated from the composite precursor protein Atp25 upon internal cleavage by the matrix processing peptidase MPP. In vitro incubation of Atp25 with purified MPP results in three fragments resembling the MTS, the Rsf, and the M domain); Saccharomyces cerevisiae [Woellhaf 2016]
- COX IV 2-25 + H2O -> ?; Saccharomyces cerevisiae [Taylor 2001]
- COX IV precursor + H2O -> processed COX IV + mitochondrial targeting sequence of COX IV (recombinant C-terminally His-tagged substrate); Dictyostelium discoideum [Nagayama 2010]
- Cyclophilin precursor + H2O -> Cyclophilin intermediate form (cleavage site: Ala36-Phe37); Neurospora crassa [Bassham 1994]
- Cytochrome b2 precursor + H2O -> Cytochrome b2 intermediate form; Saccharomyces cerevisiae, Saccharomyces cerevisiae D-273-10B [Böhni 1983a, Böhni 1983b, Yang 1988]

References:
[Rawlings 1991] Rawlings, N.D.; Barrett, A.J. Homologues of insulinase, a new superfamily of metalloendopeptidases (1991), Biochem. J., 275, 389-391.
[Kalousek 1993] Kalousek, F.; Neupert, W.; Omura, T.; Schatz, G.; Schmitz, U.K. Uniform nomenclature for the mitochondrial peptidases cleaving precursors of mitochondrial proteins (1993), Trends Biochem. Sci., 18, 249.
[Böhni 1983a] Böhni, P.C.; Daum, G. Processing of mitochondrial polypeptide precursors in yeast (1983), Methods Enzymol., 97, 311-323.
[McAda 1983] McAda, P.C.; Douglas, M.G. A yeast mitochondrial chelator-sensitive protease that processes cytoplasmically synthesized protein precursors: isolation from yeast and assay (1983), Methods Enzymol., 97, 337-344.
[Böhni 1983b] Böhni, P.C.; Daum, G.; Schatz, G. Import of proteins into mitochondria. Partial purification of a matrix-located protease involved in cleavage of mitochondrial precursor polypeptides (1983), J. Biol. Chem., 258, 4937-4943.
[Miura 1986] Miura, S.; Amaya, Y.; Mori, M. A metalloprotease involved in the processing of mitochondrial precursor proteins (1986), Biochem. Biophys. Res. Commun., 134, 1151-1159.
[Kumamoto 1986] Kumamoto, T.; Omura, T. Characterization of a mitochondrial matrix protease catalyzing the processing of adrenodoxin precursor (1986), J. Biochem., 100, 247-254.
[Hawlitschek 1988] Hawlitschek, G.; Schneider, H.; Schmidt, B.; Tropschug, M.; Hartl, F.U.; Neupert, W. Mitochondrial protein import: identification of processing peptidase and of PEP, a processing enhancing protein (1988), Cell, 53, 795-806.
[Yang 1988] Yang, M.; Jensen, R.E.; Yaffe, M.P.; Oppliger, W.; Schatz, G. Import of proteins into yeast mitochondria: the purified matrix processing protease contains two subunits which are encoded by the nuclear MAS1 and MAS2 genes (1988), EMBO J., 7, 3857-3862.
[Jensen 1988] Jensen, R.E.; Yaffe, M.P. Import of proteins into yeast mitochondria: the nuclear MAS2 gene encodes a component of the processing protease that is homologous to the MAS1-encoded subunit (1988), EMBO J., 7, 3863-3871.
[Witte 1988] Witte, C.; Jensen, R.E.; Yaffe, M.P.; Schatz, G. MAS1, a gene essential for yeast mitochondrial assembly, encodes a subunit of the mitochondrial processing protease (1988), EMBO J., 7, 1439-1447.
[Kleiber 1990] Kleiber, J.; Kalousek, F.; Swaroop, M.; Rosenberg, L.E. The general mitochondrial matrix processing protease from rat liver: structural characterization of the catalytic subunit (1990), Proc. Natl. Acad. Sci. USA, 87, 7978-7982.
[Geli 1990] Geli, V.; Yang, M.; Suda, K.; Lustig, A.; Schatz, G. The MAS-encoded processing protease of yeast mitochondria. Overproduction and characterization of its two nonidentical subunits (1990), J. Biol. Chem., 265, 19216-19222.
[Schneider 1990] Schneider, H.; Arretz, M.; Wachter, E.; Neupert, W. Matrix processing peptidase of mitochondria. Structure-function relationships (1990), J. Biol. Chem., 265, 9881-9887.
[Isaya 1991] Isaya, G.; Kalousek, F.; Fenton, W.A.; Rosenberg, L.E. Cleavage of precursors by the mitochondrial processing peptidase requires a compatible mature protein or an intermediate octapeptide (1991), J. Cell Biol., 113, 65-76.
[Yang 1991] Yang, M.; Geli, V.; Oppliger, W.; Suda, K.; James, P.; Schatz, G. The MAS-encoded processing protease of yeast mitochondria. Interaction of the purified enzyme with signal peptides and a purified precursor protein (1991), J. Biol. Chem., 266, 6416-6423.
[Eriksson 1992] Eriksson, A.C.; Glaser, E. Mitochondrial processing proteinase: a general processing proteinase of spinach leaf mitochondria is a membrane-bound enzyme (1992), Biochim. Biophys. Acta, 1140, 208-214.
[Emmermann 1993a] Emmermann, M.; Schmitz, U.K. The cytochrome c reductase integrated processing peptidase from potato mitochondria belongs to a new class of metalloendoproteases (1993), Plant Physiol., 103, 615-620.
[Emmermann 1993b] Emmermann, M.; Braun, H.P.; Arretz, M.; Schmitz, U.K. Characterization of the bifunctional cytochrome c reductase-processing peptidase complex from potato mitochondria (1993), J. Biol. Chem., 268, 18936-18942.
[Saavedra-Alanis 1994] Saavedra-Alanis, V.M.; Rysavy, P.; Rosenberg, L.E.; Kalousek, F. Rat liver mitochondrial processing peptidase. Both alpha- and beta-subunits are required for activity (1994), J. Biol. Chem., 269, 9284-9288.
[Arretz 1994] Arretz, M.; Schneider, H.; Guiard, B.; Brunner, M.; Neupert, W. Characterization of the mitochondrial processing peptidase of Neurospora crassa (1994), J. Biol. Chem., 269, 4959-4967.
[Geli 1993] Geli, V. Functional reconstitution in Escherichia coli of the yeast mitochondrial matrix peptidase from its two inactive subunits (1993), Proc. Natl. Acad. Sci. USA, 90, 6247-6251.
[Sj๖ling 1994] Sj๖ling, S.; Eriksson, A.C.; Glaaser, E. A helical element in the C-terminal domain of the N. plumbaginifolia F1 beta presequence is important for recognition by the mitochondrial processing peptidase (1994), J. Biol. Chem., 269, 32059-32062.
[Bassham 1994] Bassham, D.C.; Creighton, A.M.; Arretz, M.; Brunner, M.; Robinson, C. Efficient but aberrant cleavage of mitochondrial precursor proteins by the chloroplast stromal processing peptidase (1994), Eur. J. Biochem., 221, 523-528.
[Brunner 1995] Brunner, M.; Neupert, W. Purification and characterization of mitochondrial processing peptidase of Neurospora crassa (1995), Methods Enzymol., 248, 717-728.
[Braun 1995] Braun, H.P.; Schmitz, U.K. The bifunctional cytochrome c reductase/processing peptidase complex from plant mitochondria (1995), J. Bioenerg. Biomembr., 27, 423-436.
[Waltner 1995] Waltner, M.; Weiner, H. Conversion of a nonprocessed mitochondrial precursor protein into one that is processed by the mitochondrial processing peptidase (1995), J. Biol. Chem., 270, 26311-26317.
[Gakh 2001] Gakh, O.; Obsil, T.; Adamec, J.; Spizek, J.; Amler, E.; Janata, J.; Kalousek, F. Substrate binding changes conformation of the alpha-, but not the beta-subunit of mitochondrial processing peptidase (2001), Arch. Biochem. Biophys., 385, 392-396.
[Kitada 2001] Kitada, S.; Kojima, K.; Ito, A. Glu191 and Asp195 in rat mitochondrial processing peptidase beta subunit are involved in effective cleavage of precursor protein through interaction with the proximal arginine (2001), Biochem. Biophys. Res. Commun., 287, 594-599.
[Braun 1997] Braun, H.P.; Schmitz, U.K. The mitochondrial processing peptidase (1997), Int. J. Biochem. Cell Biol., 29, 1043-1045.
[Song 1998] Song, M.C.; Ogishima, T.; Ito, A. Importance of residues carboxyl terminal relative to the cleavage site in substrates of mitochondrial processing peptidase for their specific recognition and cleavage (1998), J. Biochem., 124, 1045-1049.
[Deng 1998] Deng, K.; Zhang, L.; Kachurin, A.M.; Yu, L.; Xia, D.; Kim, H.; Deisenhofer, J.; Yu, C.A. Activation of a matrix processing peptidase from the crystalline cytochrome bc1 complex of bovine heart mitochondria (1998), J. Biol. Chem., 273, 20752-20757.
[Shimokata 1998] Shimokata, K.; Kitada, S.; Ogishima, T.; Ito, A. Role of alpha-subunit of mitochondrial processing peptidase in substrate recognition (1998), J. Biol. Chem., 273, 25158-25163.
[Kojima 1998] Kojima, K.; Kitada, S.; Shimokata, K.; Ogishima, T.; Ito, A. Cooperative formation of a substrate binding pocket by alpha- and beta-subunits of mitochondrial processing peptidase (1998), J. Biol. Chem., 273, 32542-32546.
[Kitada 1998] Kitada, S.; Kojima, K.; Shimokata, K.; Ogishima, T.; Ito, A. Glutamate residues required for substrate binding and cleavage activity in mitochondrial processing peptidase (1998), J. Biol. Chem., 273, 32547-32553.
[Kojima 2001] Kojima, K.; Kitada, S.; Ogishima, T.; Ito, A. A proposed common structure of substrates bound to mitochondrial processing peptidase (2001), J. Biol. Chem., 276, 2115-2121.
[Kitada 2003] Kitada, S.; Yamasaki, E.; Kojima, K.; Ito, A. Determination of the cleavage site of the presequence by mitochondrial processing peptidase on the substrate binding scaffold and the multiple subsites inside a molecular cavity (2003), J. Biol. Chem., 278, 1879-1885.
[Taylor 2001] Taylor, A.B.; Smith, B.S.; Kitada, S.; Kojima, K.; Miyaura, H.; Otwinowski, Z.; Ito, A.; Deisenhofer, J. Crystal structures of mitochondrial processing peptidase reveal the mode for specific cleavage of import signal sequences (2001), Structure, 9, 615-625.
[Janata 2004] Janata, J.; Hola, K.; Kubala, M.; Gakh, O.; Parkhomenko, N.; Matuskova, A.; Kutejova, E.; Amler, E. Substrate evokes translocation of both domains in the mitochondrial processing peptidase alpha-subunit during which the C-terminus acts as a stabilizing element (2004), Biochem. Biophys. Res. Commun., 316, 211-217.
[Oshima 2005] Oshima, T.; Yamasaki, E.; Ogishima, T.; Kadowaki, K.; Ito, A.; Kitada, S. Recognition and processing of a nuclear-encoded polyprotein precursor by mitochondrial processing peptidase (2005), Biochem. J., 385, 755-761.
[Nomura 2006] Nomura, H.; Athauda, S.B.; Wada, H.; Maruyama, Y.; Takahashi, K.; Inoue, H. Identification and reverse genetic analysis of mitochondrial processing peptidase and the core protein of the cytochrome bc1 complex of Caenorhabditis elegans, a model parasitic nematode (2006), J. Biochem., 139, 967-979.
[Rudhe 2004] Rudhe, C.; Clifton, R.; Chew, O.; Zemam, K.; Richter, S.; Lamppa, G.; Whelan, J.; Glaser, E. Processing of the dual targeted precursor protein of glutathione reductase in mitochondria and chloroplasts (2004), J. Mol. Biol., 343, 639-647.
[Murcha 2004] Murcha, M.W.; Elhafez, D.; Millar, A.H.; Whelan, J. The N-terminal extension of plant mitochondrial carrier proteins is removed by two-step processing: the first cleavage is by the mitochondrial processing peptidase (2004), J. Mol. Biol., 344, 443-454.
[Nishino 2007] Nishino, T.G.; Kitano, K.; Kojima, K.; Ogishima, T.; Ito, A.; Kitada, S. Spatial orientation of mitochondrial processing peptidase and a preprotein revealed by fluorescence resonance energy transfer (2007), J. Biochem., 141, 889-895.
[Mukhopadhyay 2007] Mukhopadhyay, A.; Yang, C.S.; Wei, B.; Weiner, H. Precursor protein is readily degraded in mitochondrial matrix space if the leader is not processed by mitochondrial processing peptidase (2007), J. Biol. Chem., 282, 37266-37275.
[Yoon 2007] Yoon, T.; Dizin, E.; Cowan, J.A. N-terminal iron-mediated self-cleavage of human frataxin: regulation of iron binding and complex formation with target proteins (2007), J. Biol. Inorg. Chem., 12, 535-542.
[Osman 2007] Osman, C.; Wilmes, C.; Tatsuta, T.; Langer, T. Prohibitins interact genetically with Atp23, a novel processing peptidase and chaperone for the F1Fo-ATP synthase (2007), Mol. Biol. Cell, 18, 627-635.
[Burri 2006] Burri, L.; Williams, B.A.; Bursac, D.; Lithgow, T.; Keeling, P.J. Microsporidian mitosomes retain elements of the general mitochondrial targeting system (2006), Proc. Natl. Acad. Sci. USA, 103, 15916-15920.
[Nagayama 2008] Nagayama, K.; Itono, S.; Yoshida, T.; Ishiguro, S.; Ochiai, H.; Ohmachi, T. Antisense RNA inhibition of the beta subunit of the Dictyostelium discoideum mitochondrial processing peptidase induces the expression of mitochondrial proteins (2008), Biosci. Biotechnol. Biochem., 72, 1836-1846.
[Smid 2008] Smid, O.; Matuskova, A.; Harris, S.R.; Kucera, T.; Novotny, M.; Horvathova, L.; Hrdy, I.; Kutejova, E.; Hirt, R.P.; Embley, T.M.; Janata, J.; Tachezy, J. Reductive evolution of the mitochondrial processing peptidases of the unicellular parasites trichomonas vaginalis and giardia intestinalis (2008), PLoS Pathog., 4, e1000243.
[Naamati 2009] Naamati, A.; Regev-Rudzki, N.; Galperin, S.; Lill, R.; Pines, O. Dual targeting of Nfs1 and discovery of its novel processing enzyme, Icp55 (2009), J. BIOL. CHEM., 284, 30200-30208.
[Nagayama 2010] Nagayama, K.; Ohmachi, T. Mitochondrial processing peptidase activity is controlled by the processing of alpha-MPP during development in Dictyostelium discoideum (2010), Microbiology, 156, 978-989.
[Ohtsuka 2009] Ohtsuka, J.; Ichihara, Y.; Ebihara, A.; Nagata, K.; Tanokura, M. Crystal structure of TTHA1264, a putative M16-family zinc peptidase from Thermus thermophilus HB8 that is homologous to the β subunit of mitochondrial processing peptidase (2009), Proteins, 75, 774-780.
[Mossmann 2012] Mossmann, D.; Meisinger, C.; Voegtle, F. Processing of mitochondrial presequences (2012), Biochim. Biophys. Acta, 1819, 1098-1106.
[Teixeira 2013] Teixeira, P.; Glaser, E. Processing peptidases in mitochondria and chloroplasts (2013), Biochim. Biophys. Acta, 1833, 360-370.
[Greene 2012] Greene, A.; Grenier, K.; Aguileta, M.; Muise, S.; Farazifard, R.; Haque, M.; McBride, H.; Park, D.; Fon, E. Mitochondrial processing peptidase regulates PINK1 processing, import and Parkin recruitment (2012), EMBO Rep., 13, 378-385.
[Endow 2013] Endow, J.; Inoue, K. Stable complex formation of thylakoidal processing peptidase and PGRL1 (2013), FEBS Lett., 587, 2226-2231.
[Mach 2013] Mach, J.; Poliak, P.; Matuskova¡, A.; Zarsky V.; Janata, J.; Lukes, J.; Tachezy, J. An advanced system of the mitochondrial processing peptidase and core protein family in Trypanosoma bruceiand multiple origins of the Core I subunit in eukaryotes (2013), Genome Biol. Evol., 5, 860-875.
[Desy 2012] Desy, S.; Schneider, A.; Mani, J. Trypanosoma brucei has a canonical mitochondrial processing peptidase (2012), Mol. Biochem. Parasitol., 185, 161-164.
[Kwasniak 2012] Kwasniak, M.; Pogorzelec, L.; Migdal, I.; Smakowska, E.; Janska, H. Proteolytic system of plant mitochondria (2012), Physiol. Plant., 145, 187-195.
[Jobling 2015] Jobling, R.K.; Assoum, M.; Gakh, O.; Blaser, S.; Raiman, J.A.; Mignot, C.; Roze, E.; Duerr, A.; Brice, A.; Levy, N.; Prasad, C.; Paton, T.; Paterson, A.D.; Roslin, N.M.; Marshall, C.R.; Desvignes, J.P.; Roeckel-Trevisiol, N.; Scherer, S.W.; Rouleau, G.A.; Megarbane, A.; Isaya, G.; Delague, V.; Yoon, G. PMPCA mutations cause abnormal mitochondrial protein processing in patients with non-progressive cerebellar ataxia (2015), Brain, 138, 1505-1517 .
[Joshi 2016] Joshi, M.; Anselm, I.; Shi, J.; Bale, T.A.; Towne, M.; Schmitz-Abe, K.; Crowley, L.; Giani, F.C.; Kazerounian, S.; Markianos, K.; Lidov, H.G.; Folkerth, R.; Sankaran, V.G.; Agrawal, P.B. Mutations in the substrate binding glycine-rich loop of the mitochondrial processing peptidase-alpha protein (PMPCA) cause a severe mitochondrial disease (2016), Cold Spring Harb. Mol. Case Stud., 2, a000786 .
[Marcondes 2015] Marcondes, M.F.; Alves, F.M.; Assis, D.M.; Hirata, I.Y.; Juliano, L.; Oliveira, V.; Juliano, M.A. Substrate specificity of mitochondrial intermediate peptidase analysed by a support-bound peptide library (2015), FEBS open bio, 5, 429-436 .
[Burkhart 2015] Burkhart, J.M.; Taskin, A.A.; Zahedi, R.P.; Voegtle, F.N. Quantitative profiling for substrates of the mitochondrial presequence processing protease reveals a set of nonsubstrate proteins increased upon proteotoxic stress (2015), J. Proteome Res., 14, 4550-4563 .
[Woellhaf 2016] Woellhaf, M.W.; Sommer, F.; Schroda, M.; Herrmann, J.M. Proteomic profiling of the mitochondrial ribosome identifies Atp25 as a composite mitochondrial precursor protein (2016), Mol. Biol. Cell, 27, 3031-3039 .